# Ribosomal small subunit pseudouridine synthase A (rsuA, b2183, UniProt P0AA43); also called 16S pseudouridine 516 synthase, 16S pseudouridylate 516 synthase, rRNA pseudouridylate synthase A, rRNA-uridine isomerase A

Organism: Escherichia coli K-12 MG1655
EC: 5.4.99.19
Location: Cytoplasmic
General function: Translation, ribosomal structure and biogenesis
Specific function: Responsible for synthesis of pseudouridine from uracil- 516 in 16S ribosomal RNA

## Reactions
16S rRNA uridine(516) => 16S rRNA pseudouridine(516)

## Gene Ontology
Function: binding; catalytic activity; intramolecular transferase activity; isomerase activity; nucleic acid binding; pseudouridine synthase activity; RNA binding
Process: cellular macromolecule metabolic process; macromolecule metabolic process; metabolic process; pseudouridine synthesis; RNA metabolic process; RNA modification

## References
PMID 9278503, PMID 10376875, PMID 16738553, PMID 11953756, PMID 7612632